# C1a-C1b:*-O7a:C5a-C1c; C5a-C1c:O5a+*-*+N1a:C1a+C6a-C1b+C6a
KEGG reaction class RC01182 (atom-type changes at the reaction centre, the different atoms and the matched atoms)

Substrate-product pairs:
* Pyruvate / O-Carbamoyl-L-serine

Reactions:
* O-Carbamoyl-L-serine + H2O <=> Pyruvate + 2 Ammonia + CO2 (R00213)
